Organism: Homo sapiens
Source: miRTarBase
Content: experimentally tested microRNA to target interactions; genes are those of the organism named

Weak evidence from HITS-CLIP, PMID 19536157 (7):
LSM10, TMEM151A, LMTK2, TMPRSS4, LCE1A, SEPTIN4, KBTBD13

Weak evidence from HITS-CLIP, PMID 23313552 (2):
- PPP1R11 (protein phosphatase 1 regulatory inhibitor subunit 11)
- PTPDC1 (protein tyrosine phosphatase domain containing 1)

Weak evidence from HITS-CLIP, PMID 23824327 (15):
- RBM23 (RNA binding motif protein 23)
- PIGS (phosphatidylinositol glycan anchor biosynthesis class S)
- ZNF326 (zinc finger protein 326)
- MT1A (metallothionein 1A)
- FAHD1 (FAH domain containing oxaloacetate decarboxylase 1)
- NDST1 (N-deacetylase and N-sulfotransferase 1)
- CCDC158 (coiled-coil domain containing 158)
- CNOT6 (CCR4-NOT transcription complex subunit 6)
- FSD2 (fibronectin type III and SPRY domain containing 2)
- MYRF (myelin regulatory factor)
- CD226 (CD226 molecule)
- THBS2 (thrombospondin 2)
- ZNF621 (zinc finger protein 621)
- MYO18A (myosin XVIIIA)
- RBMS3 (RNA binding motif single stranded interacting protein 3)

Weak evidence from HITS-CLIP, PMID 28735896 (2):
- DPY19L3 (dpy-19 like C-mannosyltransferase 3)
- SLC30A4 (solute carrier family 30 member 4)

Weak evidence from PAR-CLIP, PMID 20371350 (5):
- VAMP3 (vesicle associated membrane protein 3)
- WTAP (WT1 associated protein)
- KLHL15 (kelch like family member 15)
- IMPG1 (interphotoreceptor matrix proteoglycan 1)
- TRIB3 (tribbles pseudokinase 3)

Weak evidence from PAR-CLIP, PMID 21572407 (4):
AFG2A, B3GNT2, PHLPP2, ZC3H4

Weak evidence from PAR-CLIP, PMID 22012620 (3):
AGTR2, CCDC140, IL6ST

Weak evidence from PAR-CLIP, PMID 22100165 (8):
DCAF4, OCA2, EHD3, POFUT1, CD274, ADAMTS5, IHH, AIRIM

Weak evidence from PAR-CLIP, PMID 22291592 (1):
- METTL8 (methyltransferase 8, tRNA N3-cytidine)

Weak evidence from PAR-CLIP, PMID 23446348 (3):
- ZNF850 (zinc finger protein 850)
- PRRX1 (paired related homeobox 1)
- YOD1 (YOD1 deubiquitinase)

Weak evidence from PAR-CLIP, PMID 23592263 (6):
- CCND1 (cyclin D1)
- FOXQ1 (forkhead box Q1)
- GNAS (GNAS complex locus)
- IGF2BP3 (insulin like growth factor 2 mRNA binding protein 3)
- ZFP36 (ZFP36 zinc finger CCCH-type)
- ZNFX1 (zinc finger NFX1-type containing 1)

Weak evidence from PAR-CLIP, PMID 26701625 (6):
- AURKA (aurora kinase A)
- BSG (basigin (Ok blood group))
- NACC2 (NACC family member 2)
- NCLN (nicalin)
- YY1 (YY1 transcription factor)
- ZSWIM4 (zinc finger SWIM-type containing 4)

Weak evidence from PAR-CLIP, PMID 27292025 (5):
- CANX (calnexin)
- CLCN3 (Cl-/H+ antiporter 3)
- PHB2 (prohibitin 2)
- TNPO2 (transportin 2)
- UBBP4 (ubiquitin B pseudogene 4)

microRNA: hsa-miR-5706
